CG4483, CG4483 gene product from transcript CG4483-RA (Drosophila melanogaster)
============================================================

Lipid-related gene in the LIPID MAPS Proteome Database (LMP009081). Gene ID 39057. UniProt Q9VSV3.

Synonyms: Dmel\CG4483
Map Location: 67A4-67A4
Catalytic Activity: Palmitoyl-CoA + [protein]-L-cysteine = [protein]-S-palmitoyl-L-cysteine + CoA.
Similarity: Belongs to the DHHC palmitoyltransferase family.
Similarity: Contains 1 DHHC-type zinc finger.
Similarity: Contains DHHC-type zinc finger.
GO function: protein-cysteine S-palmitoyltransferase activity (ISS); zinc ion binding (IEA)
GO process: protein palmitoylation (ISS)
GO component: endoplasmic reticulum (IDA); integral component of membrane (IEA)
Domains: SH3_domain; Zinc finger, DHHC-type, palmitoyltransferase